Pathway figure: Schematic representation of the cell wall integrity (CWI) signaling pathway in A
Paper: The Aspergillus fumigatus cell wall integrity signaling pathway: drug target, compensatory pathways, and virulence. Vito Valiante, et al. Front Microbiol. 2015;6:325. PMC4399325, F2
Candidate Homo sapiens genes, from OCR of the figure and alias matching: NDUFAF7, PRKAA1, PRKCA, PRKAA2

Caption: Schematic representation of the cell wall integrity (CWI) signaling pathway in A. fumigatus and colony growth of indicated deletion mutants on agar plates in comparison to the wild type. The picture shows those elements that were experimentally proven to be part of the A. fumigatus CWI pathway, plus some important elements, whose action was predicted based on data reported in other organisms (Fks1, Rho1, and PkcA). Once phosphorylated, MpkA translocates in the nucleus, where specific transcription factors (TFs) are activated. The deletion of genes constituting the central MAPK module have identical phenotypes, resulting in a compact colony and sensitivity to all cell wall (CW)-acting compounds (, ; ; ).
